3-nitropropionic acid
Homo sapiens, Comparative Toxicogenomics Database, MeSH C015392

Interactions in context:
- 3-nitropropionic acid inhibits the reaction [Curcumin results in increased localization of MAP1LC3B protein] (PMID 37634662)

Effects on cell and tissue processes:
- 3-nitropropionic acid inhibits the reaction [Curcumin results in increased positive regulation of cell death], in Thyroid Gland, Cell Line, Tumor (PMID 37634662)
- 3-nitropropionic acid inhibits the reaction [Curcumin results in increased positive regulation of reactive oxygen species biosynthetic process], in Thyroid Gland, Cell Line, Tumor (PMID 37634662)
